Reaction: Menadione + 1-(beta-D-Ribofuranosyl)-1,4-dihydronicotinamide <-> N-Ribosylnicotinamide + Menadiol (SABIO-RK)

Homo sapiens: ribosyldihydronicotinamide dehydrogenase (quinone) (EC 1.10.5.1), NQO2 (P16083). Source: Catalytic properties of NAD(P)H:quinone oxidoreductase-2 (NQO2), a dihydronicotinamide riboside dependent oxidoreductase (PMID 9367528).
  - Menadione + 1-(beta-D-Ribofuranosyl)-1,4-dihydronicotinamide => Menadiol + N-Ribosylnicotinamide; tissue liver; recombinant; pH 7.5, 25 °C; concentration(1-(beta-D-Ribofuranosyl)-1,4-dihydronicotinamide) 0.0002 M, kcat 38.33 ± 3.333 s^-1, Km(Menadione) 2.3e-06 ± 3e-07 M, kcat/Km(Menadione) 1.667e+07 M^-1 s^-1